Glutamic-pyruvate transaminase (gene GPT, UniProt Q7YRA0, BMDBP00224)

Organism: Bos taurus
Type: enzyme
General function: Amino acid transport and metabolism

Associated metabolites:
Pyridoxal 5'-phosphate